A KEGG ortholog group

## Reactions catalysed
trans,trans-Farnesyl diphosphate <=> gamma-Humulene + Diphosphate (R08540)

## Pathways
Sesquiterpenoid and triterpenoid biosynthesis (map00909)
Metabolic pathways (map01100)
Biosynthesis of secondary metabolites (map01110)

## Functional classification
Enzymes > 4. Lyases > 4.2  Carbon-oxygen lyases > 4.2.3  Acting on phosphates > 4.2.3.56  this ortholog

Name of this ortholog: gamma-humulene synthase
KEGG ortholog K14186
Symbol: AG5
EC: 4.2.3.56

## References
Steele CL et al. Sesquiterpene synthases from grand fir (Abies grandis). Comparison of constitutive and wound-induced activities, and cDNA isolation, characterization, and bacterial expression of delta-selinene synthase and gamma-humulene synthase. J Biol Chem 273:2078-89 (1998) PMID:9442047
